Candidate Mus musculus genes, from OCR of the figure and alias matching: Mmp9, Egfr, Mapk3

Caption: Acrolein-activated MMP9 leads to persistent increase in mucin 5, subtypes A and C (MUC5AC) production. (A) Acrolein increased the cleavage of pro-MMP9 leading to its activation. (B) Once activated, MMP9 can cleave cell surface bound pro-EGFR ligands. (C) EGFR ligands bind to and activate EGFR and the downstream MAPK signaling pathway. Subsequently (D) MMP9 transcripts and (E) pro-MMP9 protein increased. This also leads to an increase in MUC5AC transcripts. (F) Acrolein increased the release of pro-MMP9, which then can be activated once again by acrolein (A). Thus chronic exposure to acrolein initiates an feedback loop that is mediated by MMP9, leading to persistent mucin production.
Paper: Acrolein-Activated Matrix Metalloproteinase 9 Contributes to Persistent Mucin Production. Hitesh S. Deshmukh, et al. Am J Respir Cell Mol Biol. 2008 Apr;38(4):446-454. PMC2274947, F6
Pathway figure: Acrolein-Activated Matrix Metalloproteinase 9 Contributes to Persistent Mucin Production
